Pathway figure: Immunological Basis in the Pathogenesis and Treatment of Bladder Cancer
Paper: Immunological Basis in the Pathogenesis and Treatment of Bladder Cancer. David B. Thompson, et al. Expert Rev Clin Immunol. ;11(2):265-279. PMC4637163, F2
Automatic matches of the figure's words to Homo sapiens gene names (unchecked): STAT3, TAM, CCL2, CCL3, CCL4
Automatic matches of the figure's words to Mus musculus gene names (unchecked): Stat3, Ccl2, Ccl3, Ccl4

Caption: This figure shows how the microenvironment can transform the phenotype of MDSCs into pro-tumor cells. Pro-tumor neutrophils have been shown to release factors such as HNPs 1–3, CCL2, CCL3, CCL4, G+CSF, IL-8 and IL-6, all of which promote bladder carcinogenesis. Pro-tumor monocyte/macrophages release several factors that result in bladder tumor angiogenesis as well as tumor cell protection against apoptosis. Several reactive oxygen species are released resulting in DNA, RNA, protein, and lipid damage. MDSC: Myeloid Derived Suppressor Cells; HNP: Human Neutrophil Protein
